Chlorodiphenyl (54% Chlorine)
Oncorhynchus mykiss, Comparative Toxicogenomics Database, MeSH D020111

Chlorodiphenyl (54% Chlorine) results in increased expression of mRNA:
- CYP1A1 (PMID 15210299)
